One subsystem of Casini2022 - Methanothermobacter marburgensis Marburg (BioModels MODEL2211290003), a genome-scale metabolic model of Methanothermobacter marburgensis str. Marburg: 8 reactions and 7 genes.

1. AroA': fructose-bisphosphate aldolase, EC 2.2.1.11
   D-Fructose 1,6-bisphosphate, beta-D-Fructose 1,6-bisphosphate + Methylglyoxal, Pyruvaldehyde, 2-Oxopropanal <-> D-Glyceraldehyde 3-phosphate, Glyceraldehyde 3-phosphate + 6-Deoxy-5-ketofructose 1-phosphate  (cytosol)
   Genes: ISG34_04745

2. AroA': 2-amino-3,7-dideoxy-D-threo-hept-6-ulosonate synthase, EC 2.2.1.10
   6-Deoxy-5-ketofructose 1-phosphate + L-Aspartate 4-semialdehyde <-> 3,7-dideoxy-D-threo-hepto-2-amino-6-ulosonate, ADTH, 2-amino-3,7-dideoxy-D-threo-hept-6-ulosonate (ADH) + hydroxypyruvaldehyde phosphate, 2,3-dioxopropyl dihydrogen phosphate  (cytosol)
   Genes: ISG34_04745

3. AroB': 3-dehydroquinate synthase, EC 1.4.1.24
   3,7-dideoxy-D-threo-hepto-2-amino-6-ulosonate, ADTH, 2-amino-3,7-dideoxy-D-threo-hept-6-ulosonate (ADH) + H2O + NAD+ <-> 3-Dehydroquinate + Ammonia + NADH + Intracellular proton, H+_c  (cytosol)
   Genes: ISG34_04750

4. AroD: 3-dehydroquinate dehydratase, irreversible, EC 4.2.1.10
   3-Dehydroquinate <-> 3-Dehydroshikimate + H2O  (cytosol)
   Genes: ISG34_04710

5. AroE: Shikimate dehydrogenase, EC 1.1.1.25
   3-Dehydroshikimate + Intracellular proton, H+_c + NADPH <-> NADP+, coenzyme II + Shikimate  (cytosol)
   Genes: ISG34_03440

6. AroK: Shikimate kinase, EC 2.7.1.71
   ATP + Shikimate -> ADP + Intracellular proton, H+_c + Shikimate 5-phosphate  (cytosol)
   Genes: ISG34_05905

7. AroA: 3-phosphoshikimate 1-carboxyvinyltransferase, EC 2.5.1.9
   Phosphoenolpyruvate, PEP + Shikimate 5-phosphate <-> 5-O-(1-Carboxyvinyl)-3-phosphoshikimate, 5-enolpyruvoyl-shikimate 3-phosphate + Phosphate  (cytosol)
   Genes: ISG34_05710

8. AroC: Chorismate synthase, EC 4.2.3.5
   5-O-(1-Carboxyvinyl)-3-phosphoshikimate, 5-enolpyruvoyl-shikimate 3-phosphate -> Chorismate + Phosphate  (cytosol)
   Genes: ISG34_05615

Subsystem: Amino Acids (Phenylalanine, tyrosine and tryptophan), Chorismate biosynthesis II